Caption: O3 antiviral activity and microbiota. The antiviral action mediated by ozone-derived 4-HNE leads to the viral load decrease and to a regulated expression of ACE2 on the cell membrane, important for the expression of the protein transporter of amino acid Trp (B°AT1). This transporter is metabolized by the mammalian target of rapamycin (mTor) pathway which leads to the production of the antimicrobial peptide (AMP), fundamental for immunological tolerance mediated by the regulatory T cells (T-reg). This activity results in a regulated expression of anti-inflammatory cytokines, such as IL-10 and its pathway, which in turn affects the intestinal microbiota leading to greater tolerance and therefore to a higher microbiome biodiversity. Inside the gut, both the dendritic cells and M Cells, which are some specialized epithelial cells, play a role in recognizing commensal or pathogenic bacteria. In the presence of commensal bacteria, dendritic cells secrete IL-23, stimulating the differentiation of T-naive into T-reg cells which in turn produce the anti-inflammatory cytokine IL-10. Finally, the ozone, could favor tissue repair by restoring macrophages M2 switching. Modified from .
Paper: Mechanisms of Action of Ozone Therapy in Emerging Viral Diseases: Immunomodulatory Effects and Therapeutic Advantages With Reference to SARS-CoV-2. Alessandra Cenci, et al. Front Microbiol. 2022;13:871645. PMC9069003, F6
Pathway figure: Action of Ozone Therapy in Emerging Viral Diseases: Immunomodulatory Effects and Therapeutic Advantages With Reference to SARS-CoV-2
